Ortholog: fructose-2,6-bisphosphatase
KEGG ortholog K14634
Symbol: TIGAR
EC: 3.1.3.46

Reactions catalysed:
* beta-D-Fructose 2,6-bisphosphate + H2O <=> D-Fructose 6-phosphate + Orthophosphate (R00763)
* beta-D-Fructose 2,6-bisphosphate + H2O <=> beta-D-Fructose 6-phosphate + Orthophosphate (R02731)

Pathways:
* Fructose and mannose metabolism (map00051)
* Metabolic pathways (map01100)
* Central carbon metabolism in cancer (map05230)

Functional classification:
* Enzymes > 3. Hydrolases > 3.1  Acting on ester bonds > 3.1.3  Phosphoric-monoester hydrolases > 3.1.3.46  fructose-2,6-bisphosphate 2-phosphatase

Genes in model organisms:
* Homo sapiens (human): TIGAR
* Mus musculus (house mouse): Tigar
* Rattus norvegicus (rat): Tigar
* Danio rerio (zebrafish): tigarb, tigara

Cross-references:
* GO: 0004331

References:
* Li H and Jogl G. Structural and biochemical studies of TIGAR (TP53-induced glycolysis and apoptosis regulator). J Biol Chem 284:1748-54 (2009) doi:10.1074/jbc.M807821200
* Bensaad K et al. TIGAR, a p53-inducible regulator of glycolysis and apoptosis. Cell 126:107-20 (2006) doi:10.1016/j.cell.2006.05.036
